Fatty acid biosynthesis in Yersinia pestis bv. Antiqua (strain Nepal516)

Class: Lipid metabolism

Member: Acyl carrier protein, gene acpP (YPN_2029), UniProt Q1CI22
  Location: Cytoplasm
  Function: Carrier of the growing fatty acid chain in fatty acid biosynthesis.
  Evidence for the pathway: by sequence model
Member: 3-hydroxydecanoyl-[acyl-carrier-protein] dehydratase, gene fabA (YPN_2548), UniProt Q1CGK4, EC 4.2.1.59, 5.3.3.14
  a (3R)-hydroxyacyl-[ACP] = a (2E)-enoyl-[ACP] + H2O [RHEA:13097]
  (3R)-hydroxydecanoyl-[ACP] = (2E)-decenoyl-[ACP] + H2O [RHEA:41860]
  (2E)-decenoyl-[ACP] = (3Z)-decenoyl-[ACP] [RHEA:23568]
  Location: Cytoplasm
  Function: Necessary for the introduction of cis unsaturation into fatty acids. Catalyzes the dehydration of (3R)-3-hydroxydecanoyl-ACP to E-(2)-decenoyl-ACP and then its isomerization to Z-(3)-decenoyl-ACP. Can catalyze the dehydratase reaction for beta-hydroxyacyl-ACPs with saturated chain lengths up to 16:0, being most active on intermediate chain length.
  Evidence for the pathway: by sequence model
Member: Beta-ketoacyl-[acyl-carrier-protein] synthase III, gene fabH (YPN_2032), UniProt Q1CI19, EC 2.3.1.180
  malonyl-[ACP] + acetyl-CoA + H(+) = 3-oxobutanoyl-[ACP] + CO2 + CoA [RHEA:12080]
  Location: Cytoplasm
  Evidence for the pathway: by sequence model
Member: Enoyl-[acyl-carrier-protein] reductase [NADH], gene fabV (YPN_3961), UniProt Q1CCJ2, EC 1.3.1.9
  a 2,3-saturated acyl-[ACP] + NAD(+) = a (2E)-enoyl-[ACP] + NADH + H(+) [RHEA:10240]
  Evidence for the pathway: by sequence model
